Errfi1 mouse PMID:20418913
GO-CAM causal activity model. Organism: Mus musculus.

Activities:
1. activity of Errfi1 [genetic interaction: PMID 20418913]
   occurs in: epithelium [PMID 20418913]
   is causally upstream of or within apoptotic process [genetic interaction: PMID 20418913]
2. activity of Pten [genetic interaction: PMID 20418913]
   occurs in: epithelium [PMID 20418913]
   is causally upstream of or within apoptotic process [genetic interaction: PMID 20418913]
3. activity of Errfi1 [genetic interaction: PMID 20418913]
   occurs in: uterus [PMID 20418913]
   is causally upstream of or within gene expression [genetic interaction: PMID 20418913]
4. activity of Pten [genetic interaction: PMID 20418913]
   occurs in: uterus [PMID 20418913]
   is causally upstream of or within gene expression [genetic interaction: PMID 20418913]
5. activity of Errfi1 [genetic interaction: PMID 20418913]
   is causally upstream of or within negative regulation of protein kinase activity by regulation of protein phosphorylation [genetic interaction: PMID 20418913]
6. activity of Pten [genetic interaction: PMID 20418913]
   is causally upstream of or within negative regulation of protein kinase activity by regulation of protein phosphorylation [genetic interaction: PMID 20418913]
7. protein binding, enabled by Errfi1 [physical interaction: PMID 20418913]
8. protein binding, enabled by Mapk1 [physical interaction: PMID 20418913]

Gene products: Errfi1, Mapk1, Pten